EC 1.3.1.104: enoyl-[acyl-carrier-protein] reductase

Reaction catalysed:
- a 2,3-saturated acyl-[ACP] + NADP(+) = a (2E)-enoyl-[ACP] + NADPH + H(+)
Other names: acyl-ACP dehydrogenase; enoyl-ACP reductase
Comments:
- The enzyme completes each cycle of fatty acid elongation by catalyzing the stereospecific reduction of the double bond at position 2 of a growing fatty acid chain, while linked to the acyl-carrier protein, in an NADPH-dependent manner.
- This entry stands for enzymes whose stereo-specificity with respect to NADP(+) is not known (cf. EC 1.3.1.39, EC 1.3.1.10 and EC 1.3.1.9).
Class: Oxidoreductases (EC 1.-.-.-) > Acting on the CH-CH group of donors (EC 1.3.-.-) > With NAD(+) or NADP(+) as acceptor (EC 1.3.1.-)
Rhea reactions: a 2,3-saturated acyl-[ACP] + NADP(+) = a (2E)-enoyl-[ACP] + NADPH + H(+) (RHEA:22564)
Pathways recorded on its proteins:
- Lipid metabolism; fatty acid biosynthesis (1)

Swiss-Prot proteins (22 in 19 organisms):
- Arabidopsis thaliana (Mouse-ear cress): At3g45770 (Q8LCU7)
- Bacillus subtilis (strain 168): fabL (P71079)
- Bos taurus (Bovine): MECR (Q7YS70)
- Caenorhabditis elegans: W09H1.5 (O45903), mecr-2 (Q9XXC8)
- Candida glabrata (strain ATCC 2001 / BCRC 20586 / JCM 3761 / NBRC 0622 / NRRL Y-65 / CBS 138) (Yeast) (Nakaseomyces glabratus): ETR1 (Q6FXN7)
- Candida tropicalis (Yeast): ETR1 (Q8WZM3), ETR2 (Q8WZM4)
- Danio rerio (Zebrafish) (Brachydanio rerio): mecr (Q6GQN8)
- Debaryomyces hansenii (strain ATCC 36239 / CBS 767 / BCRC 21394 / JCM 1990 / NBRC 0083 / IGC 2968) (Yeast) (Torulaspora hansenii): ETR1 (Q6BLV6), ETR2 (Q6BV30)
- Dictyostelium discoideum (Social amoeba): mecr (Q54YT4)
- Drosophila melanogaster (Fruit fly): Mecr (Q9V6U9)
- Eremothecium gossypii (strain ATCC 10895 / CBS 109.51 / FGSC 9923 / NRRL Y-1056) (Yeast) (Ashbya gossypii): ETR1 (Q757U3)
- Homo sapiens (Human): MECR (Q9BV79)
- Kluyveromyces lactis (strain ATCC 8585 / CBS 2359 / DSM 70799 / NBRC 1267 / NRRL Y-1140 / WM37) (Yeast) (Candida sphaerica): ETR1 (Q6CIR6)
- Mus musculus (Mouse): Mecr (Q9DCS3)
- Rattus norvegicus (Rat): Mecr (Q9Z311)
- Saccharomyces cerevisiae (strain ATCC 204508 / S288c) (Baker's yeast): ETR1 (P38071)
- Schizosaccharomyces pombe (strain 972 / ATCC 24843) (Fission yeast): etr1 (Q10488)
- Xenopus tropicalis (Western clawed frog) (Silurana tropicalis): mecr (Q28GQ2)
- Yarrowia lipolytica (strain CLIB 122 / E 150) (Yeast) (Candida lipolytica): ETR1 (Q6CBE4)
